Curated chemical-gene interactions, Comparative Toxicogenomics Database
Organism: organism not stated

Interactions in context:
- the compound binds to and results in decreased activity of [ITGA5 protein binds to ITGB3 protein] (PMID 16384862)

Compound: 3-(3-(3-(4,5-dihydroimidazol-2-ylamino)propyloxylisoxazol-5-yl)carbonylamino)-2-(phenylsulfonylamino)propionic acid (MeSH C426703)
